Possible Homo sapiens genes, matched automatically to the figure's text: AIF1, LGALS7, NAB1, APP, GADD45A, CCNB1, CYBB, KLF6, CEP55, NAB2, CUX1, MEIS1, LGALS1, HSPA1B, KLF7, CDKN1A, HBD, DACH1, RNF144B, PSAP, PRKCH, LPP, SPTB, KLF3, SORT1, ALOX5, GM2A, NUP210
Possible Mus musculus genes, matched automatically to the figure's text: Aif1, Lgals7, Nab1, App, ap, Gadd45a, Ccnb1, Cybb, Klf6, Cep55, Ie, Nab2, Pd, Cux1, Meis1, Pt, Lgals1, Hspa1b, Klf7, Cdkn1a, Em, Dach1, Rnf144b, Psap, Prkch, Lpp, Sptb, Klf3, Gf1, Sort1, Alox5, Gm2a, Nup210

Caption: Functional analysis of the top-scoring network of AE9a dysregulated genes. AE9a dysregulated genes with at least a 2-fold change (823 genes) were analyzed using Ingenuity Pathway Analysis. A top-scoring network is shown here. The network consists of 35 genes, whose functions involve the regulation of hematopoiesis, cell-cycle, cancer, and cell death. These genes are represented as nodes with their shape indicating the functional class of the gene product (shown at bottom right). The biologic relationship between 2 nodes is represented as a line, solid being direct and dashed being indirect relationship (see legends at bottom left). The intensity of the node color indicates the degree of up (red) or down (green) regulation. Genes marked with circles are also target genes of ChIP-chip assays. Blue: HA only targets. Red: AML1 only targets. Purple: HA and AML1 common targets.
Paper: Combined gene expression and DNA occupancy profiling identifies potential therapeutic targets of t(8;21) AML. Miao-Chia Lo, et al. Blood. 2012 Aug 16;120(7):1473-1484. PMC3423785, F2
Pathway figure: Functional analysis of the top-scoring network of AE9a dysregulated genes
